A biochemical reaction

Equation:
12alpha-Hydroxy-3-oxochol-4-en-24-oyl-CoA + NAD+ <=> 12alpha-Hydroxy-3-oxochola-4,6-dien-24-oyl-CoA + NADH + H+

Compounds:
* NAD+ (C00003, C21H28N7O14P2)
* NADH (C00004, C21H29N7O14P2)
* H+ (C00080, H)
* 12alpha-Hydroxy-3-oxochola-4,6-dien-24-oyl-CoA (C21470, C45H68N7O19P3S)
* 12alpha-Hydroxy-3-oxochol-4-en-24-oyl-CoA (C21908, C45H70N7O19P3S)

Substrate-product pairs:
* 12alpha-Hydroxy-3-oxochola-4,6-dien-24-oyl-CoA / 12alpha-Hydroxy-3-oxochol-4-en-24-oyl-CoA (RC03496)

This reaction is 12alpha-hydroxy-3-oxochol-4-en-24-oyl-CoA Delta6-oxidoreductase.
KEGG reaction R12108

Enzymes:
* 3-dehydro-bile acid Delta4,6-reductase (EC 1.3.1.114)

Cross-references:
* RHEA: 56659
